MIR219-2: innate immunity interactions
Curated in InnateDB. Organism: Homo sapiens.

- EGR1 interacts with MIR219-2 (physical association; MIR219-2 dna). chromatin immunoprecipitation assay, lymphocyte, chronic myeloid leukemia cell line, PMID 20811575